MNXR182220: dTDP-(2R,6S)-6-hydroxy-2-methyl-3-oxo-3,6-dihydro-2H-pyran-4-olate 3-ketoreductase (dTDP-4-dehydro-2,6-dideoxy-alpha-D-allose-forming)

Reaction: NADH + dTDP-2,6-dideoxy-D-glycero-hex-2-enos-4-ulose + 3 H(+) = dTDP-4-oxo-2,6-dideoxy-D-allose + NAD(+)
Mass and charge balanced.
Compounds:
- NADH (MNXM10; chebi:57945), C21H27N7O14P2, charge -2, SMILES NC(=O)C1=CN([C@@H]2O[C@H](COP(=O)([O-])OP(=O)([O-])OC[C@H]3O[C@@H](N4C=NC5=C4N=CN=C5N)[C@H](O)[C@@H]3O)[C@@H](O)[C@H]2O)C=CC1
- dTDP-2,6-dideoxy-D-glycero-hex-2-enos-4-ulose (MNXM162672; chebi:88119), C16H20N2O14P2, charge -2, SMILES CC1=CN([C@H]2C[C@H](O)[C@@H](COP(=O)([O-])OP(=O)([O-])O[C@@H]3C=C(O)C(=O)[C@@H](C)O3)O2)C(=O)NC1=O
- H(+) (MNXM1; mnx:PROTON), H, charge 1, SMILES [H+]
- dTDP-4-oxo-2,6-dideoxy-D-allose (MNXM11453; chebi:29722), C16H24N2O14P2, charge 0, SMILES CC1=CN([C@H]2C[C@H](O)[C@@H](COP(=O)(O)OP(=O)(O)O[C@@H]3C[C@H](O)C(=O)[C@@H](C)O3)O2)C(=O)NC1=O
- NAD(+) (MNXM8; chebi:57540), C21H26N7O14P2, charge -1, SMILES NC(=O)C1=CC=C[N+]([C@@H]2O[C@H](COP(=O)([O-])OP(=O)([O-])OC[C@H]3O[C@@H](N4C=NC5=C4N=CN=C5N)[C@H](O)[C@@H]3O)[C@@H](O)[C@H]2O)=C1
EC numbers: 1.17.1.-

The same reaction in each source database:
- ModelSEED rxn37171 (dTDP-(2R,6S)-6-hydroxy-2-methyl-3-oxo-3,6-dihydro-2H-pyran-4-olate 3-ketoreductase (dTDP-4-dehydro-2,6-dideoxy-alpha-D-allose-forming); RXN-12940.c.metaexp.NAD_NADH): NAD + dTDP-4-dehydro-2,6-dideoxy-alpha-D-allose = NADH + H+ + dTDP 1-ester with (6R)-5,6-dihydro-4-hydroxy-6-methyl-5-oxo-2H-pyran
